Phenylalanine Tyrosine Tryptophan Biosynthesis in Sinorhizobium meliloti 1021
Subsystem of OptFlux repository model iHZ565, a genome-scale metabolic model of Sinorhizobium meliloti 1021. It holds 24 reactions and 28 genes.

1. 3-deoxy-D-arabino-heptulosonate 7-phosphate synthetase (DDPA), EC 2.5.1.54
   D-Erythrose 4-phosphate + H2O + Phosphoenolpyruvate → 2-Dehydro-3-deoxy-D-arabino-heptonate 7-phosphate + Phosphate  (cytosol)
   Genes: SMc00155

2. 3-dehydroquinate synthase (DHQS), EC 4.2.3.4
   2-Dehydro-3-deoxy-D-arabino-heptonate 7-phosphate → 3-Dehydroquinate + Phosphate  (cytosol)
   Genes: SMc00696

3. 3-dehydroquinate dehydratase (DHQD), EC 4.2.1.10
   3-Dehydroquinate ⇌ 3-Dehydroshikimate + H2O  (cytosol)
   Genes: SMc01343

4. shikimate dehydrogenase (SHK3Dr), EC 1.1.1.25
   3-Dehydroshikimate + H+ + NADPH ⇌ NADP+ + Shikimate  (cytosol)
   Genes: (SM_b20037) or (SMc02791)

5. shikimate kinase (SHKK), EC 2.7.1.71
   ATP + Shikimate → ADP + H+ + Shikimate 5-phosphate  (cytosol)
   Genes: SMc00695

6. 3-phosphoshikimate 1-carboxyvinyltransferase (PSCVT), EC 2.5.1.19
   Phosphoenolpyruvate + Shikimate 5-phosphate ⇌ 5-O-(1-Carboxyvinyl)-3-phosphoshikimate + Phosphate  (cytosol)
   Genes: SMc00333

7. chorismate synthase (CHORS), EC 4.2.3.5
   5-O-(1-Carboxyvinyl)-3-phosphoshikimate → chorismate + Phosphate  (cytosol)
   Genes: SMc00007

8. anthranilate synthase (ANS), EC 4.1.3.27
   chorismate + L-Glutamine → Anthranilate + L-Glutamate + H+ + Pyruvate  (cytosol)
   Genes: SMc02725

9. anthranilate phosphoribosyltransferase (ANPRT), EC 2.4.2.18
   Anthranilate + 5-Phospho-alpha-D-ribose 1-diphosphate → Diphosphate + N-(5-Phospho-D-ribosyl)anthranilate  (cytosol)
   Genes: SMc00235

10. phosphoribosylanthranilate isomerase (PRAI), EC 5.3.1.24
   N-(5-Phospho-D-ribosyl)anthranilate ⇌ 1-(2-Carboxyphenylamino)-1-deoxy-D-ribulose 5-phosphate  (cytosol)
   Genes: SMc02767

11. indole-3-glycerol-phosphate synthase (IGPS), EC 4.1.1.48
   1-(2-Carboxyphenylamino)-1-deoxy-D-ribulose 5-phosphate + H+ → C'-(3-Indolyl)-glycerol 3-phosphate + CO2 + H2O  (cytosol)
   Genes: SMc00236

12. tryptophan synthase (indoleglycerol phosphate) (TRPS3r), EC 4.2.1.20
   C'-(3-Indolyl)-glycerol 3-phosphate ⇌ Glyceraldehyde 3-phosphate + Indole  (cytosol)
   Genes: (SMc02765) and (SMc02766)

13. tryptophan synthase (indole) (TRPS2), EC 4.2.1.20
   Indole + L-Serine → H2O + L-Tryptophan  (cytosol)
   Genes: (SMc02765) and (SMc02766)

14. Tryptophanyl-tRNA synthetase (TRPTRS), EC 6.1.1.2
   ATP + tRNA(Trp) + L-Tryptophan → AMP + Diphosphate + L-Tryptophanyl-tRNA(Trp)  (cytosol)
   Genes: SMc01121

15. tryptophan synthase (indoleglycerol phosphate) (TRPS1), EC 4.2.1.20
   C'-(3-Indolyl)-glycerol 3-phosphate + L-Serine → Glyceraldehyde 3-phosphate + H2O + L-Tryptophan  (cytosol)
   Genes: (SMc02765) and (SMc02766)

16. tyrosine transaminase (TYRTA), EC 2.6.1.1
   2-Oxoglutarate + L-Tyrosine ⇌ 3-(4-Hydroxyphenyl)pyruvate + L-Glutamate  (cytosol)
   Genes: (SMc01578) or (SMc04386) or (SMa0387) or (SMc00710) or (SMc02393) or (SMc03885) or (SMc00387)

17. phenylalanine transaminase (PHETA1), EC 2.6.1.9
   2-Oxoglutarate + L-Phenylalanine ⇌ L-Glutamate + Phenylpyruvate  (cytosol)
   Genes: (SMc01578) or (SMc04386) or (SMa0387) or (SMc00710) or (SMc02393) or (SMc03885) or (SMc00387)

18. prephenate dehydratase (PPNDHr), EC 4.2.1.51
   H+ + Prephenate ⇌ CO2 + H2O + Phenylpyruvate  (cytosol)
   Genes: SMc02899

19. chorismate mutase (CHORM), EC 5.4.99.5
   chorismate → Prephenate  (cytosol)
   Genes: SMc03858

20. catalase (CAT), EC 1.11.1.6
   2 Hydrogen peroxide → 2 H2O + O2  (cytosol)
   Genes: SMc00819

21. L-Arogenate hydro-lyase (AROH), EC 4.2.1.51
   L-Arogenate → CO2 + H2O + L-Phenylalanine  (cytosol)
   Genes: SMc02899

22. L-Phenylalanine,tetrahydrobiopterin:oxygen oxidoreductase (4-hydroxylating) (PHETHPTOX), EC 1.14.16.1
   O2 + L-Phenylalanine + Tetrahydrobiopterin → 6,7-Dihydrobiopterin + H2O + L-Tyrosine  (cytosol)

23. tyrosyl-tRNA synthetase (TYRTRS), EC 6.1.1.1
   ATP + tRNA(Tyr) + L-Tyrosine → AMP + Diphosphate + L-Tyrosyl-tRNA(Tyr)  (cytosol)
   Genes: SMc00526

24. Phenylalanyl-tRNA synthetase (PHETRS), EC 6.1.1.20
   ATP + L-Phenylalanine + tRNA(Phe) → AMP + L-Phenylalanyl-tRNA(Phe) + Diphosphate  (cytosol)
   Genes: (SMc00365) and (SMc00366)